Reaction: 3 Malonyl-CoA + Cinnamoyl-CoA <-> 4 Coenzyme A + 4 CO2 + Pinosylvin (SABIO-RK)

Pinus sylvestris: pinosylvin synthase (EC 2.3.1.146).
  Malonyl-CoA + Cinnamoyl-CoA => Coenzyme A + Pinosylvin + CO2; rate law Michaelis-Menten; recombinant; pH 7, 37 °C; Vmax/Km(Cinnamoyl-CoA) 1.2e-07 katal M^-1 g^-1, Km(Cinnamoyl-CoA) 5e-07 to 2e-06 M, concentration(Malonyl-CoA) 1.5e-05 M, concentration(Cinnamoyl-CoA) 1e-06 to 1e-05 M, concentration(unknown compound) 0.005 to 0.01 mg/ml, Vmax 1.2e-07 katal g^-1